A KEGG ortholog group

## Functional classification
- KEGG Orthology (KO) > Brite Hierarchies > Protein families: signaling and cellular processes > Transporters
- Transporters > Major facilitator superfamily (MFS) > Sugar transporters > Nucleoside:H+ symporter (NHS) family

This ortholog is MFS transporter, NHS family, nucleoside permease.
KEGG ortholog K03289
Symbol: nupG

## Genes in model organisms
- Escherichia coli K-12 MG1655: nupG

## Cross-references
- COG: COG0477
- TC: 2.A.1.10.1

## References
- Westh Hansen SE et al. Studies on the sequence and structure of the Escherichia coli K-12 nupG gene, encoding a nucleoside-transport system. Eur J Biochem 168:385-91 (1987) PMID:3311747
